Decreased, steroidogenic protein expression leads to Decrease, dihydrotestosterone (DHT) levels
Key event relationship 3171, AOP-Wiki
Upstream event: Decreased, steroidogenic protein expression
Downstream event: Decrease, dihydrotestosterone (DHT) levels

Taxa (evidence): mammals (moderate)
Life stages: All life stages (moderate)
Sex: Unspecific (moderate)

Part of:
- Decreased, Chicken Ovalbumin Upstream Promoter Transcription Factor II (COUP-TFII) leads to Hypospadias, increased (AOP 527)

Description:
In this key event relationship we are focused on the decrease in abundance of steroidogenesis enzymes involved in the synthesis of steroid compounds and corresponding decrease in dihydrotestosterone levels. Steroidogenesis is the process of generating hormones starting from cholesterol as precursor to create a variety of steroid structures via enzyme catalyzed reactions. A large number of genes are involved in regulating steroidogenesis, so here we present evidence from available empirical studies. Decreased dihydrotestosterone levels are most often noted as resulting from decreases in activities of enzymes in the Cyp11, Cyp17, p450, HSD3β, and SR-B1 gene families.
Decreased steroidogenesis rates of androgen formation, associated with impaired steroidogenesis, have been linked to malformation of reproductive organs and decreased reproduction function through decreased dihydrotesterone levels (see Palermo et al. 2021 for review with focus on exposure to phthalates).

Evidence collection:
This Key Event Relationship was developed as part of an Environmental Protection Agency effort to represent putative AOPs from peer-reviewed literature which were heretofore unrepresented in the AOP-Wiki. Palermo et al. (2021) focused on identifying Adverse Outcome Pathways associated with adverse male reproductive outcomes from phthalate exposure through review of existing literature, and provided initial network analysis.
Authors of KER 3171 did a further evaluation of published peer-reviewed literature to provide additional evidence in support of the key event relationship.

Biological plausibility:
Predominantly in laboratory mammal studies, gene expression has been studied via toxicant exposure as well as contrasting wild-type strains to strains with knockout gene function, and consistently shown decreased dihydrotestosterone levels. Decreases in levels of steroid precursors lead to decreased dihydrotestosterone levels.

Empirical evidence:
Species | Duration | Dose | Decreased Steroidogenic Enzymes? | Decreased Dihydrotestosterone? | Summary | Citation
Rat (Rattus norvegicus) | 3 days | 1,10 uM explanted fetal testes | yes | yes | Sprague-Dawley rats, dose-dependent effect on Cyp17a1 gene expression and protein levels, decreased gene expression of FDX1 (involved in steroid biosynthesis) and corresponding decreases in 5-alpha dihydrotestosterone levels. | Chauvigné et al. (2011)
Rat (Rattus norvegicus) | 8 days | 750 mg/kg/d DEHP, mixture treatment with genstein to study moderation of DEHP response in utero | yes | yes | Sprague-Dawley rats, decreased Cyp11a1, Cyp17a1, Hsd3b, Hsd17b3, Srd5a2 gene expression involved in steroid biosynthesis, resulting decrease in dihydrotestosterone levels; genstein plus DEHP treatment largely eliminated responses. | Shi et al. (2024)

Taxonomic applicability:
Life Stage: Applies to all life stages.
Sex: Applies to both males and females. Both males and females express the full complement of steroidogenic enzymes and are capable of DHT synthesis.
Taxonomic: Most representative studies have been done in mammals (humans, lab mice, lab rats); plausible for all vertebrates based on conservation of both the steroid biosynthesis pathways as well as androgen receptor signaling across vertebrates.

References:
Chauvigné, F., Plummer, S., Lesné, L., Cravedi, J.-P., Dejucq-Rainsford, N., Fostier, A., and Jégou, B. 2011. Mono-(2-ethylhexyl) Phthalate Directly Alters the Expression of Leydig Cell Genes and CYP17 Lyase Activity in Cultured Rat Fetal Testis. Public Library of Science One 6(11): e27172.
Palermo, C.M., Foreman, J.E., Wikoff, D.S., and Lea, I. 2021. Development of a putative adverse outcome pathway network for male rat reproductive tract abnormalities with specific considerations for the androgen sensitive window of development. Current Research in Toxicology 2: 254–271.
Shi, B. He, E., Chang, K., Xu, G., Meng, Q., Xu, H., Chen, Z., Wang, X., Jia, M., Sun, W., Zhao, W., Zhao, H., Dong, L., and Cui, H. 2024. Genistein prevents the production of hypospadias induced by Di-(2-ethylhexyl) phthalate through androgen signaling and antioxidant response in rats. Journal of Hazardous Materials 466: 133537.
NOTE: Italics indicate edits from John Frisch